Causal activity model. Organism: Mus musculus.

1. activity of Dcdc2a [PMID 25130614]
   is causally upstream of sensory perception of sound [PMID 25130614]; visual learning [PMID 25130614]

Gene products: Dcdc2a

Model: Mouse-Dcdc2a-neurological phenotypes